Purine metabolism (part 1 of 2)
Organism: Mus musculus. WikiPathways WP2185.
Classified as: purine metabolic pathway; de novo purine biosynthetic pathway; purine biosynthetic pathway

Purine nucleotides can be synthesised de novo, or can be reclaimed from existing nucleosides in the pyrimide biosynthesis pathway. The de novo pathway need 1-carbon units from the folate pool, and several other amino acids, such as aspartate and glutamine.

How the pathway is wired:
- [Histidine metabolism] leads to 1-(5'-Phosphoribosyl)-5- amino-4-imidazolecarboxamide
- 1-(5'-Phosphoribosyl)-5- amino-4-imidazolecarboxamide is converted to 1-(5'-Phosphoribosyl)-5-amino-4- (N-succinocarboxamide)-imidazole (catalysed by Adsl)
- 1-(5'-Phosphoribosyl)-5- amino-4-imidazolecarboxamide is converted to 5-amino-4- imidazolecarboxyamide (catalysed by Aprt)
- 1-(5'-Phosphoribosyl)-5- amino-4-imidazolecarboxamide leads to 1-(5'-Phosphoribosyl)-5-formamido -4-imidazolecarboxamide (catalysed by Atic; rn:R04560)
- 1-(5'-Phosphoribosyl)-5-amino-4- (N-succinocarboxamide)-imidazole is converted to 1-(5'-Phosphoribosyl)-5- amino-4-imidazolecarboxamide (catalysed by Adsl)
- 5-amino-4- imidazolecarboxyamide is converted to 1-(5'-Phosphoribosyl)-5- amino-4-imidazolecarboxamide (catalysed by Aprt)
- 1-(5'-Phosphoribosyl)-5-formamido -4-imidazolecarboxamide is converted to IMP (catalysed by Atic; rn:R01127)
- IMP leads to N6-(1,2-Dicarboxyethyl)-AMP (catalysed by (Adss (Adss2), Adssl1 (Adss1)); rn:R01135)
- IMP leads to Xanthosine 5'-phosphate (catalysed by (Gm15210 (Impdh2), Impdh2, Impdh1); rn:R01130)
- IMP is converted to inosine (catalysed by (Nt5c, Nt5c3, Nt5e, Nt5c1a, Nt5c2, Nt5c1b, Nt5m); rn:R01126)
- IMP leads to Hypoxanthine (catalysed by Hprt (Hprt1); rn:R01128)
- N6-(1,2-Dicarboxyethyl)-AMP leads to AMP (catalysed by Adsl; rn:R01083)
- AMP leads to IMP + NH₃ (catalysed by (Ampd1, Ampd3, Ampd2); rn:R00181)
- AMP is converted to ADP (catalysed by (Ak6, Ak9, Ak8, Ak1, Ak5, Ak7, Ak4, Ak2), Ak3 (Enpp1); rn:R00127)
- AMP is converted to adenosine (catalysed by Adk, Dck; rn:R00185)
- AMP is converted to adenosine (catalysed by (Nt5c1a, Nt5m, Nt5c, Nt5c2, Nt5c3, Nt5e, Nt5c1b); rn:R00190)
- AMP is converted to Adenine (catalysed by Aprt)
- ADP is converted to ATP (catalysed by (Nme7, Nme6, Nme1, Nme2, Nme4, Nme3, Nme5), (Pklr, Pkm2))
- ADP is converted to RNA (catalysed by Pnpt1)
- ADP is converted to AMP (catalysed by Ak3 (Enpp1), (Ak6, Ak9, Ak8, Ak1, Ak5, Ak7, Ak4, Ak2))
- ADP is converted to AMP (catalysed by (Entpd1, Entpd3, Entpd8); rn:R00122)
- ADP leads to dADP (catalysed by (Rrm1, Rrm2b, Rrm2); rn:R02017)
- ATP leads to 3',5'-Cyclic AMP (catalysed by (Adcy2, Adcy8, Adcy5, Adcy9, Adcy1, Adcy4, Adcy3, Adcy7, Adcy10, Adcy6); rn:R00089)
- ATP leads to RNA (catalysed by (Polr2f, Polr2c, Polr3g, Polr1c, Polr2a, Polr3h, Polr1e, Polr2b, DNA-directed RNA polymerases I (Gm14567), Znrd1 (Polr1h), Polr3c, Gm13015, Polr1b, Polr2j, Polr1d, Polr2d, Polr1a, Polr2e, Polr2l, Polr3gl, Polr3k, Polr3e, Polr3f, Polr3a, Polr3b, Polr2h, Polr3d, Polr2i, Gm10774, Polr2g); rn:R00435)
- ATP is converted to ADP (catalysed by (Nme7, Nme6, Nme1, Nme2, Nme4, Nme3, Nme5), (Pklr, Pkm2))
- ATP is converted to ADP (catalysed by (Entpd8, Entpd1, Entpd3), Entpd2, Pnpt1)
- 3',5'-Cyclic AMP leads to AMP (catalysed by (Pde1a, Pde4c, Pde10a, Pde3b, Pde4a, Pde1b, Pde7a, Pde8b, Pde8a, Pde3a, Pde4b, Pde4d, Pde1c, Pde2a, Pde7b, Pde11a); rn:R00191)
- RNA is converted to ATP (catalysed by (Polr2f, Polr2c, Polr3g, Polr1c, Polr2a, Polr3h, Polr1e, Polr2b, DNA-directed RNA polymerases I (Gm14567), Znrd1 (Polr1h), Polr3c, Gm13015, Polr1b, Polr2j, Polr1d, Polr2d, Polr1a, Polr2e, Polr2l, Polr3gl, Polr3k, Polr3e, Polr3f, Polr3a, Polr3b, Polr2h, Polr3d, Polr2i, Gm10774, Polr2g))
- dADP is converted to dATP (catalysed by (Nme5, Nme6, Nme4, Nme2, Nme1, Nme3, Nme7), (Pkm2, Pklr))
- dADP is converted to dAMP (catalysed by (Ak2, Ak7, Ak1, Ak5, Ak4))
- dATP is converted to dADP (catalysed by (Nme5, Nme6, Nme4, Nme2, Nme1, Nme3, Nme7), (Pkm2, Pklr))
- dATP is converted to DNA (catalysed by (Pola1, Pold3, Pold4, Pola2, Pole, Pole4, Pold2, Pold1, Prim1, Pole3, Prim2, Pole2); rn:R00375)
- DNA is converted to dATP (catalysed by (Pola1, Pold3, Pold4, Pola2, Pole, Pole4, Pold2, Pold1, Prim1, Pole3, Prim2, Pole2))
- dAMP leads to dADP (catalysed by (Ak2, Ak7, Ak1, Ak5, Ak4); rn:R01547)
- dAMP leads to Deoxyadenosine (catalysed by (Nt5e, Nt5c2, Nt5c1a, Nt5c1b, Nt5c3, Nt5m, Nt5c); rn:R02088)
- Deoxyadenosine is converted to deoxyinosine (catalysed by Ada; rn:R02556)
- deoxyinosine is converted to Deoxyadenosine (catalysed by Ada)
- deoxyinosine leads to Hypoxanthine (catalysed by (Pnp2, Pnp); rn:R02748)
- Hypoxanthine is converted to IMP (catalysed by Hprt (Hprt1))
- Hypoxanthine is converted to inosine (catalysed by (Pnp2, Pnp); rn:R01770)
- Hypoxanthine leads to Xanthine (catalysed by Xdh; rn:R01769)
- inosine is converted to Hypoxanthine (catalysed by (Pnp2, Pnp); rn:R01770)
- Xanthine is converted to Xanthosine 5'-phosphate (catalysed by Hprt (Hprt1))
- Xanthine is converted to Xanthosine (catalysed by (Pnp2, Pnp))
- Xanthine leads to Hypoxanthine (catalysed by Xdh; rn:R01768)
- Xanthine leads to Urate (catalysed by Xdh; rn:R02107)
- Xanthosine 5'-phosphate leads to GMP (catalysed by Gmps; rn:R01230)
- Xanthosine 5'-phosphate leads to Xanthosine (catalysed by (Nt5c2, Nt5m, Nt5e, Nt5c1b, Nt5c, Nt5c1a, Nt5c3); rn:R02719)
- GMP leads to GDP (catalysed by Guk1; rn:R00332)
- GMP leads to IMP (catalysed by (Gmpr, Gmpr2); rn:R01134)
- GMP leads to Guanosine (catalysed by (Nt5c1b, Nt5m, Nt5c2, Nt5c, Nt5c1a, Nt5e, Nt5c3); rn:R01227)
- GMP is converted to Guanine (catalysed by Hprt (Hprt1), Aprt)
- GDP leads to GMP (rn:R00328)
- GDP leads to GMP (catalysed by (Entpd8, Entpd3, Entpd1), (Entpd6, Entpd4, Cant1, Entpd5); rn:R00328)
- GDP leads to GTP (catalysed by (Nme5, Nme6, Nme4, Nme2, Nme1, Nme3, Nme7); rn:R00330)
- GDP leads to dGDP (catalysed by (Rrm2b, Rrm2, Rrm1); rn:R02019)
- GTP leads to 3',5'-Cyclic GMP (catalysed by (Adcy6, Adcy8, Adcy1, Adcy2, Adcy10, Adcy5, Adcy9, Adcy4, Adcy7, Adcy3), (Npr2, Gucy1b2, Gucy1b3 (Gucy1b1), Gucy1a2, Gucy2f, Gucy2e, Gucy1a3 (Gucy1a1), Gucy2d, Gucy2c, Npr1); rn:R00434)
- GTP is converted to RNA (catalysed by (Polr2a, Gm13015, Polr2g, Polr3e, Polr1c, Polr2d, Gm10774, Polr1d, Polr3f, Polr2l, Polr2j, DNA-directed RNA polymerases I (Gm14567), Polr3g, Polr3c, Polr3h, Polr1b, Polr2i, Polr3k, Polr3b, Polr3gl, Polr2f, Polr3a, Polr2c, Polr1e, Znrd1 (Polr1h), Polr2h, Polr1a, Polr2e, Polr2b, Polr3d); rn:R00441)
- GTP is converted to GMP (catalysed by Itpa)
- GTP leads to GDP (catalysed by (Entpd8, Entpd3, Entpd1); rn:R00335)
- GTP leads to GDP (catalysed by (Pklr, Pkm2); rn:R00430)
- GTP leads to P1,P4-Bis(5'-guanosyl) tetraphosphate (catalysed by Nudt2; rn:R01232)
- GTP leads to [Riboflavin metabolism] (maplink;252;271; compound; 382)
- GTP leads to [Folate biosynthesis] (maplink;253;271; compound; 382)
- 3',5'-Cyclic GMP leads to GMP (catalysed by (Pde5a, Pde4a, Pde6a, Pde1a, Pde8b, Pde3a, Pde4d, Pde1b, Pde11a, Pde8a, Pde6g, Pde7a, Pde1c, Pde6d, Pde2a, Pde4c, Pde7b, Pde9a, Pde4b, Pde6c, Pde10a, Pde3b, Pde6h, Pde6b); rn:R01234)
- RNA leads to GDP (catalysed by Pnpt1; rn:R00439)
- dGDP is converted to dGTP (catalysed by (Nme5, Nme6, Nme4, Nme2, Nme1, Nme3, Nme7); rn:R01858)
- dGDP is converted to dGTP (catalysed by (Pklr, Pkm2); rn:R01857)
- dGTP leads to DNA (catalysed by (Pola1, Pola2, Pole2, Pole, Prim1, Pold4, Pold3, Pole3, Pole4, Prim2, Pold2, Pold1); rn:R00376)
- dGTP is converted to dGDP (catalysed by (Nme5, Nme6, Nme4, Nme2, Nme1, Nme3, Nme7))
- dGTP leads to dGMP (catalysed by Itpa; rn:R01967)
- dGMP leads to dGDP (catalysed by Guk1; rn:R02090)
- dGMP is converted to Deoxyguanosine (catalysed by (Nt5c1b, Nt5c1a, Nt5c2, Nt5e, Nt5c, Nt5m, Nt5c3), Dguok)
- Deoxyguanosine is converted to dGMP (catalysed by Dguok, (Nt5c1b, Nt5c1a, Nt5c2, Nt5e, Nt5c, Nt5m, Nt5c3))
- Deoxyguanosine leads to Guanine (catalysed by (Pnp, Pnp2); rn:R01969)
- Guanine is converted to GMP (catalysed by Aprt, Hprt (Hprt1))
- Guanine is converted to Guanosine (catalysed by (Pnp, Pnp2))
- Guanine is converted to Xanthine (catalysed by Gda)
- Guanosine is converted to Guanine (catalysed by (Pnp, Pnp2); rn:R01677)
- Xanthosine is converted to Xanthine (catalysed by (Pnp2, Pnp))
- Urate leads to 5-hydroxyisourate (catalysed by Uox; rn:R02106)
- 5-hydroxyisourate leads to 5-hydroxy-2-oxo 4-ureido-2,5-dihydro 1H-imidazole- 5-carbozylate (catalysed by Urah; rn:R06601)
- 5-hydroxy-2-oxo 4-ureido-2,5-dihydro 1H-imidazole- 5-carbozylate leads to (S)(+)-Allantoin (catalysed by Urad; rn:R06604)
- adenosine is converted to AMP (catalysed by Adk, Dck; rn:R00185)
- adenosine leads to inosine (catalysed by Ada; rn:R01560)
- adenosine is converted to Adenine (catalysed by (Pnp, Pnp2); rn:R01561)
- Adenine leads to Deoxyadenosine (catalysed by (Pnp2, Pnp); rn:R02557)
- Sulfate leads to Adenylyl sulfate (catalysed by (Papss2, Papss1); rn:R00529)
- Adenylyl sulfate leads to 3'-Phosphoadenylyl sulfate (catalysed by (Papss2, Papss1); rn:R00509)
- alpha-D-Ribose 1-phosphate leads to D-Ribose 5-phosphate (catalysed by (Pgm2 (Pgm1), Pgm1 (Pgm2)); rn:R01057)
- D-Ribose 5-phosphate leads to 5-Phospho-alpha-D-ribose 1-diphosphate (catalysed by (Prps1, Prps1l1, Prps2, Prps1l3); rn:R01049)
- 5-Phospho-alpha-D-ribose 1-diphosphate leads to [Pentose phosphate pathway] (maplink;154;148; compound; 314)
- 5-Phospho-alpha-D-ribose 1-diphosphate + L-Glutamine is converted to 5-Phosphoribo sylamine (catalysed by Ppat)
- 5-Phosphoribo sylamine leads to [Alanine, aspartate and glutamate metabolism] (maplink;156;147; compound; 315)
- 5-Phosphoribo sylamine leads to 5'-Phospho ribosylglycinamide (catalysed by Gart; rn:R04144)
- 5'-Phospho ribosylglycinamide leads to 5'-Phosphoribosyl-N- formylglycinamide (catalysed by Gart; rn:R04325)
- 5'-Phosphoribosyl-N- formylglycinamide leads to 2-(Formamido)-N1- (5'-phosphoribosyl) acetamidine (catalysed by Pfas; rn:R04463)
- 2-(Formamido)-N1- (5'-phosphoribosyl) acetamidine leads to Aminoimidazole ribotide (catalysed by Gart; rn:R04208)
- Aminoimidazole ribotide leads to [Thiamine metabolism] (maplink;162;150; compound; 373)
- 1-(5-Phospho-D-ribosyl)-5-amino -4-imidazolecarboxylate leads to 1-(5'-Phosphoribosyl)-5-amino-4- (N-succinocarboxamide)-imidazole (catalysed by Paics; rn:R04591)
- 1-(5-Phospho-D-ribosyl)-5-amino -4-imidazolecarboxylate leads to Aminoimidazole ribotide (catalysed by Paics; rn:R04209)
- ADP-ribose leads to D-Ribose 5-phosphate (catalysed by (Adprm, Nudt5, Nudt9); rn:R01054)
- P1,P3-Bis(5'-adenosyl) triphosphate leads to ADP (catalysed by Fhit; rn:R00187)
- Guanosine 3'-diphosphate 5'-triphosphate is converted to Guanosine 3',5'- bis(diphosphate) (catalysed by Prune (Prune1); rn:R03409)
- Guanosine 3',5'- bis(diphosphate) is converted to GTP (catalysed by Hddc3)
- ATP leads to AMP (catalysed by (Enpp1, Enpp3); rn:R00087)
- NH₃ leads to [Urea cycle and metabolism of amino groups] (maplink;181;254; compound; 331)
- P1,P4-Bis(5'-adenosyl) tetraphosphate leads to ATP (catalysed by Nudt2; rn:R00184)
- P1,P4-Bis(5'-xanthosyl) tetraphosphate is converted to XTP (catalysed by Nudt2; rn:R02805)
- XTP leads to Xanthosine 5'-phosphate (catalysed by Itpa; rn:R02720)
- Allantoate leads to (-)-Ureidoglycolate + Urea (catalysed by Allc; rn:R02422)
- dIDP leads to dITP (catalysed by (Nme4, Nme1, Nme7, Nme2, Nme3, Nme6, Nme5); rn:R03530)
- dIDP is converted to 2'-Deoxyinosine 5'-phosphate (catalysed by (Nudt16, 1700080E11Rik (Nudt16l2)))
- dITP leads to 2'-Deoxyinosine 5'-phosphate (catalysed by Itpa; rn:R03531)
- 2'-Deoxyinosine 5'-phosphate is converted to dIDP (catalysed by (Nudt16, 1700080E11Rik (Nudt16l2)))
- IDP is converted to ITP (catalysed by (Entpd3, Entpd8, Entpd1); rn:R00719)
- IDP is converted to ITP (catalysed by (Nme1, Nme7, Nme4, Nme3, Nme6, Nme5, Nme2); rn:R00722)
- IDP is converted to IMP (catalysed by Itpa)
- IDP is converted to IMP (catalysed by (Entpd4, Entpd6, Cant1, Entpd5, Entpd4b), (Entpd3, Entpd8, Entpd1), (Tseg8 (Nudt16l2), Nudt16))
- ITP is converted to IDP (catalysed by (Nme1, Nme7, Nme4, Nme3, Nme6, Nme5, Nme2))

Also drawn, without a connecting line: ec:3.5.2.-

Members (174): Ak6, Enpp1, Nudt16, Enpp3, Ak9, Nudt16l2, Ak8, Entpd3, Pklr, Pde1a, Fhit, Pde5a, Polr2a, Nme4, Polr2f, Pnp2, Pde4a, Nt5c, Itpa, Polr2c, Pde4c, Nme7, Adcy2, Pde10a, Pnp, Pde3b, Gart, Nt5e, Pde6a, Nme1, Nt5c1a, Dguok, Nme5, Nt5c2, Pola1, Nt5c1b, Pkm, Gmpr, Polr3g, Pde8b, Entpd8, Pola2, Hprt1, Gm13015, Npr2, Ak1, Pde1b, Ak2, Rrm2b, Pold3, Polr2g, Nt5m, Pde3a, Polr3e, Entpd2, Urah, Pold4, Adcy6, Adprm, Pde4d, Nt5c3, Polr1c, Ampd1, Polr3h, Polr1e, Pde7a, Pole2, Nudt2, Prps1, Pnpt1, Adcy8, Nme6, Ak5, Polr2b, Pole, Pde11a, Atic, Polr2d, Pde8a, Gm10774, Gda, Gm14567, Adss2, Pde6g, Gmpr2, Gucy1b2, Polr1h, Nme2, Gucy1b1, Prune1, Gucy1a2, Pde1c, Gucy2f, Rrm1, Aprt, Polr1d, Entpd4, Allc, Rrm2, Polr3f, Paics, Ada, Polr3c, Polr2l, Pole4, Pold2, Prim1, Entpd1, Adcy5, Pold1, Polr2j, Pde6d, Nme3, Gmps, Papss2, Pde2a, Ak7, Gucy2e, Adss1, Adcy9, Polr1b, Adsl, Uox, Guk1, Gucy1a1, Gucy2d, Adcy1, Pole3, Ak4, Papss1, Impdh2, Dck, Pde4b, Entpd6, Polr1a, Polr2e, Adcy10, Prps1l1, Gucy2c, Nudt5, Urad, Prps2, Polr2i, Polr3k, Cant1, Polr3gl, Polr3b, Prim2, Pde7b, Adk, Pgm1, Polr3a, Npr1, Pgm2, Pde9a, Entpd5, Adcy4, Adcy7, Xdh, Polr2h, Ampd3, Adcy3, Impdh1, Pde6c, Prps1l3, Ppat, Ampd2, Polr3d, Pde6h, Pde6b, Nudt9, Pfas, Entpd4b, Hddc3

Compounds: deoxyinosine (KEGG Compound C05512), Sulfate (KEGG Compound C00059), dAMP (KEGG Compound C00360), Guanosine 3'-diphosphate 5'-triphosphate (KEGG Compound C04494), (-)-Ureidoglycolate (KEGG Compound C00603), 5-amino-4- imidazolecarboxyamide (KEGG Compound C04051), 5-Phospho-alpha-D-ribose 1-diphosphate (KEGG Compound C00119), dATP (KEGG Compound C00131), Guanosine 3',5'- bis(diphosphate) (KEGG Compound C01228), Guanosine (KEGG Compound C00387), L-Glutamine (KEGG Compound C00064), Guanine (KEGG Compound C00242), dIDP (KEGG Compound C01344), ITP (KEGG Compound C00081), 3'-Phosphoadenylyl sulfate (KEGG Compound C00053), ADP-ribose (KEGG Compound C00301), Adenine (KEGG Compound C00147), GMP (KEGG Compound C00144), 1-(5-Phospho-D-ribosyl)-5-amino -4-imidazolecarboxylate (KEGG Compound C04751), Xanthosine (KEGG Compound C01762), 1-(5'-Phosphoribosyl)-5-formamido -4-imidazolecarboxamide (KEGG Compound C04734), GTP (KEGG Compound C00044), Deoxyadenosine (KEGG Compound C00559), Xanthosine 5'-phosphate (KEGG Compound C00655), 5'-Phospho ribosylglycinamide (KEGG Compound C03838), 1-(5'-Phosphoribosyl)-5- amino-4-imidazolecarboxamide (KEGG Compound C04677), dADP (KEGG Compound C00206), XTP (KEGG Compound C00700), GDP (KEGG Compound C00035), IMP (KEGG Compound C00130), Adenylyl sulfate (KEGG Compound C00224), RNA (KEGG Compound C00046), Urate (KEGG Compound C00366), 2-(Formamido)-N1- (5'-phosphoribosyl) acetamidine (KEGG Compound C04640), IDP (KEGG Compound C00104), ATP (KEGG Compound C00002), 5-Phosphoribo sylamine (KEGG Compound C03090), (S)(+)-Allantoin (KEGG Compound C02350), dGDP (KEGG Compound C00361), DNA (KEGG Compound C00039), 2'-Deoxyinosine 5'-phosphate (KEGG Compound C06196), Deoxyguanosine (KEGG Compound C00330), 3',5'-Cyclic AMP (KEGG Compound C00575), D-Ribose 5-phosphate (KEGG Compound C00117), Allantoate (KEGG Compound C00499), Xanthine (KEGG Compound C00385), Urea (KEGG Compound C00086), 3',5'-Cyclic GMP (KEGG Compound C00942), Aminoimidazole ribotide (KEGG Compound C03373), inosine (KEGG Compound C00294), Hypoxanthine (KEGG Compound C00262), P1,P4-Bis(5'-adenosyl) tetraphosphate (KEGG Compound C01260), NH₃ (KEGG Compound C00014), dGTP (KEGG Compound C00286), P1,P4-Bis(5'-guanosyl) tetraphosphate (KEGG Compound C01261), N6-(1,2-Dicarboxyethyl)-AMP (KEGG Compound C03794), 5-hydroxy-2-oxo 4-ureido-2,5-dihydro 1H-imidazole- 5-carbozylate (KEGG Compound C12248), adenosine (KEGG Compound C00212), 1-(5'-Phosphoribosyl)-5-amino-4- (N-succinocarboxamide)-imidazole (KEGG Compound C04823), AMP (KEGG Compound C00020), P1,P3-Bis(5'-adenosyl) triphosphate (KEGG Compound C06197), P1,P4-Bis(5'-xanthosyl) tetraphosphate (KEGG Compound C04392), 5'-Phosphoribosyl-N- formylglycinamide (KEGG Compound C04376), ADP (KEGG Compound C00008), alpha-D-Ribose 1-phosphate (KEGG Compound C00620), dGMP (KEGG Compound C00362), dITP (KEGG Compound C01345), 5-hydroxyisourate (KEGG Compound C11821)

Linked pathways: Riboflavin metabolism; Thiamine metabolism; Alanine, aspartate and glutamate metabolism; Urea cycle and metabolism of amino groups; Pentose phosphate pathway; Folate biosynthesis; Histidine metabolism
Notes on components:
- Entpd3: Original kegg element: gene;197;mmu:12495 mmu:215446 mmu:72090
- Pklr: Original kegg element: gene;311;mmu:18746 mmu:18770
- Pde1a: Original kegg element: gene;165;mmu:110385 mmu:18573 mmu:18574 mmu:18575 mmu:18576 mmu:18577 mmu:18578 mmu:18583 mmu:18584 mmu:207728 mmu:218461 mmu:238871 mmu:23984 mmu:241489 mmu:29863 mmu:54611
- Fhit: Original kegg element: gene;296;mmu:14198
- Pde5a: Original kegg element: gene;245;mmu:110385 mmu:110855 mmu:18573 mmu:18574 mmu:18575 mmu:18576 mmu:18577 mmu:18578 mmu:18582 mmu:18583 mmu:18584 mmu:18585 mmu:18587 mmu:18588 mmu:207728 mmu:218461 mmu:225600 mmu:238871 mmu:23984 mmu:241489 mmu:242202 mmu:29863 mmu:54611 mmu:78600
- Polr2a: Original kegg element: gene;241;mmu:100043714 mmu:100046796 mmu:20016 mmu:20017 mmu:20018 mmu:20019 mmu:20020 mmu:20021 mmu:20022 mmu:218832 mmu:231329 mmu:245841 mmu:26939 mmu:625405 mmu:64424 mmu:66136 mmu:66420 mmu:66491 mmu:67005 mmu:67065 mmu:67486 mmu:67710 mmu:69241 mmu:69833 mmu:69870 mmu:69920 mmu:70408 mmu:70428 mmu:74414 mmu:78929
- Nme4: Original kegg element: gene;293;mmu:171567 mmu:18102 mmu:18103 mmu:54369 mmu:56520 mmu:75533 mmu:79059
- Polr2f: Original kegg element: gene;168;mmu:100043714 mmu:100046796 mmu:20016 mmu:20017 mmu:20018 mmu:20019 mmu:20020 mmu:20021 mmu:20022 mmu:218832 mmu:231329 mmu:245841 mmu:26939 mmu:625405 mmu:64424 mmu:66136 mmu:66420 mmu:66491 mmu:67005 mmu:67065 mmu:67486 mmu:67710 mmu:69241 mmu:69833 mmu:69870 mmu:69920 mmu:70408 mmu:70428 mmu:74414 mmu:78929
- Pnp2: Original kegg element: gene;211;mmu:18950 mmu:667034
- Pde4a: Original kegg element: gene;245;mmu:110385 mmu:110855 mmu:18573 mmu:18574 mmu:18575 mmu:18576 mmu:18577 mmu:18578 mmu:18582 mmu:18583 mmu:18584 mmu:18585 mmu:18587 mmu:18588 mmu:207728 mmu:218461 mmu:225600 mmu:238871 mmu:23984 mmu:241489 mmu:242202 mmu:29863 mmu:54611 mmu:78600
- Nt5c: Original kegg element: gene;192;mmu:103850 mmu:107569 mmu:230718 mmu:23959 mmu:50773 mmu:70881 mmu:76952
- Itpa: Original kegg element: gene;262;mmu:16434
- Polr2c: Original kegg element: gene;168;mmu:100043714 mmu:100046796 mmu:20016 mmu:20017 mmu:20018 mmu:20019 mmu:20020 mmu:20021 mmu:20022 mmu:218832 mmu:231329 mmu:245841 mmu:26939 mmu:625405 mmu:64424 mmu:66136 mmu:66420 mmu:66491 mmu:67005 mmu:67065 mmu:67486 mmu:67710 mmu:69241 mmu:69833 mmu:69870 mmu:69920 mmu:70408 mmu:70428 mmu:74414 mmu:78929
- Pde4c: Original kegg element: gene;165;mmu:110385 mmu:18573 mmu:18574 mmu:18575 mmu:18576 mmu:18577 mmu:18578 mmu:18583 mmu:18584 mmu:207728 mmu:218461 mmu:238871 mmu:23984 mmu:241489 mmu:29863 mmu:54611
- Nme7: Original kegg element: gene;174;mmu:171567 mmu:18102 mmu:18103 mmu:54369 mmu:56520 mmu:75533 mmu:79059
- Pnp2: Original kegg element: gene;190;mmu:18950 mmu:667034
- Adcy2: Original kegg element: gene;166;mmu:104110 mmu:104111 mmu:11512 mmu:11513 mmu:11514 mmu:11515 mmu:210044 mmu:224129 mmu:271639 mmu:432530
- Pde10a: Original kegg element: gene;165;mmu:110385 mmu:18573 mmu:18574 mmu:18575 mmu:18576 mmu:18577 mmu:18578 mmu:18583 mmu:18584 mmu:207728 mmu:218461 mmu:238871 mmu:23984 mmu:241489 mmu:29863 mmu:54611
- Pnp: Original kegg element: gene;218;mmu:18950 mmu:667034
- Pde3b: Original kegg element: gene;165;mmu:110385 mmu:18573 mmu:18574 mmu:18575 mmu:18576 mmu:18577 mmu:18578 mmu:18583 mmu:18584 mmu:207728 mmu:218461 mmu:238871 mmu:23984 mmu:241489 mmu:29863 mmu:54611
- Gart: Original kegg element: gene;158;mmu:14450
- Nt5e: Original kegg element: gene;186;mmu:103850 mmu:107569 mmu:230718 mmu:23959 mmu:50773 mmu:70881 mmu:76952
- Pde6a: Original kegg element: gene;245;mmu:110385 mmu:110855 mmu:18573 mmu:18574 mmu:18575 mmu:18576 mmu:18577 mmu:18578 mmu:18582 mmu:18583 mmu:18584 mmu:18585 mmu:18587 mmu:18588 mmu:207728 mmu:218461 mmu:225600 mmu:238871 mmu:23984 mmu:241489 mmu:242202 mmu:29863 mmu:54611 mmu:78600
- Nme1: Original kegg element: gene;293;mmu:171567 mmu:18102 mmu:18103 mmu:54369 mmu:56520 mmu:75533 mmu:79059
- Nme1: Original kegg element: gene;198;mmu:171567 mmu:18102 mmu:18103 mmu:54369 mmu:56520 mmu:75533 mmu:79059
- Nt5c1a: Original kegg element: gene;182;mmu:103850 mmu:107569 mmu:230718 mmu:23959 mmu:50773 mmu:70881 mmu:76952
- Dguok: Original kegg element: gene;273;mmu:27369
- Nme5: Original kegg element: gene;175;mmu:171567 mmu:18102 mmu:18103 mmu:54369 mmu:56520 mmu:75533 mmu:79059
- Nt5c2: Original kegg element: gene;215;mmu:103850 mmu:107569 mmu:230718 mmu:23959 mmu:50773 mmu:70881 mmu:76952
- Pola1: Original kegg element: gene;170;mmu:18968 mmu:18969 mmu:18971 mmu:18972 mmu:18973 mmu:18974 mmu:19075 mmu:19076 mmu:59001 mmu:66979 mmu:67967 mmu:69745
- Nt5c1b: Original kegg element: gene;239;mmu:103850 mmu:107569 mmu:230718 mmu:23959 mmu:50773 mmu:70881 mmu:76952
- Nme7: Original kegg element: gene;198;mmu:171567 mmu:18102 mmu:18103 mmu:54369 mmu:56520 mmu:75533 mmu:79059
- Pkm2: Original kegg element: gene;311;mmu:18746 mmu:18770
- Pde1a: Original kegg element: gene;245;mmu:110385 mmu:110855 mmu:18573 mmu:18574 mmu:18575 mmu:18576 mmu:18577 mmu:18578 mmu:18582 mmu:18583 mmu:18584 mmu:18585 mmu:18587 mmu:18588 mmu:207728 mmu:218461 mmu:225600 mmu:238871 mmu:23984 mmu:241489 mmu:242202 mmu:29863 mmu:54611 mmu:78600
- Pola1: Original kegg element: gene;244;mmu:18968 mmu:18969 mmu:18971 mmu:18972 mmu:18973 mmu:18974 mmu:19075 mmu:19076 mmu:59001 mmu:66979 mmu:67967 mmu:69745
- Gmpr: Original kegg element: gene;200;mmu:105446 mmu:66355
- Polr3g: Original kegg element: gene;168;mmu:100043714 mmu:100046796 mmu:20016 mmu:20017 mmu:20018 mmu:20019 mmu:20020 mmu:20021 mmu:20022 mmu:218832 mmu:231329 mmu:245841 mmu:26939 mmu:625405 mmu:64424 mmu:66136 mmu:66420 mmu:66491 mmu:67005 mmu:67065 mmu:67486 mmu:67710 mmu:69241 mmu:69833 mmu:69870 mmu:69920 mmu:70408 mmu:70428 mmu:74414 mmu:78929
- Pde4a: Original kegg element: gene;165;mmu:110385 mmu:18573 mmu:18574 mmu:18575 mmu:18576 mmu:18577 mmu:18578 mmu:18583 mmu:18584 mmu:207728 mmu:218461 mmu:238871 mmu:23984 mmu:241489 mmu:29863 mmu:54611
- Pde8b: Original kegg element: gene;245;mmu:110385 mmu:110855 mmu:18573 mmu:18574 mmu:18575 mmu:18576 mmu:18577 mmu:18578 mmu:18582 mmu:18583 mmu:18584 mmu:18585 mmu:18587 mmu:18588 mmu:207728 mmu:218461 mmu:225600 mmu:238871 mmu:23984 mmu:241489 mmu:242202 mmu:29863 mmu:54611 mmu:78600
- Entpd8: Original kegg element: gene;204;mmu:12495 mmu:215446 mmu:72090
- Nt5c2: Original kegg element: gene;186;mmu:103850 mmu:107569 mmu:230718 mmu:23959 mmu:50773 mmu:70881 mmu:76952
- Pola2: Original kegg element: gene;244;mmu:18968 mmu:18969 mmu:18971 mmu:18972 mmu:18973 mmu:18974 mmu:19075 mmu:19076 mmu:59001 mmu:66979 mmu:67967 mmu:69745
- Hprt (Hprt1): Original kegg element: gene;213;mmu:15452
- Nt5c1a: Original kegg element: gene;186;mmu:103850 mmu:107569 mmu:230718 mmu:23959 mmu:50773 mmu:70881 mmu:76952
- Gm13015: Original kegg element: gene;241;mmu:100043714 mmu:100046796 mmu:20016 mmu:20017 mmu:20018 mmu:20019 mmu:20020 mmu:20021 mmu:20022 mmu:218832 mmu:231329 mmu:245841 mmu:26939 mmu:625405 mmu:64424 mmu:66136 mmu:66420 mmu:66491 mmu:67005 mmu:67065 mmu:67486 mmu:67710 mmu:69241 mmu:69833 mmu:69870 mmu:69920 mmu:70408 mmu:70428 mmu:74414 mmu:78929
- Npr2: Original kegg element: gene;243;mmu:14917 mmu:14918 mmu:14919 mmu:18160 mmu:230103 mmu:234889 mmu:239134 mmu:245650 mmu:54195 mmu:60596
- Ak1: Original kegg element: gene;178;mmu:11636 mmu:11637 mmu:11639 mmu:229949 mmu:78801
- Entpd3: Original kegg element: gene;199;mmu:12495 mmu:215446 mmu:72090
- Pde1b: Original kegg element: gene;165;mmu:110385 mmu:18573 mmu:18574 mmu:18575 mmu:18576 mmu:18577 mmu:18578 mmu:18583 mmu:18584 mmu:207728 mmu:218461 mmu:238871 mmu:23984 mmu:241489 mmu:29863 mmu:54611
- Ak2: Original kegg element: gene;285;mmu:11636 mmu:11637 mmu:11639 mmu:229949 mmu:78801
- Rrm2b: Original kegg element: gene;133;mmu:20133 mmu:20135 mmu:382985
- Pold3: Original kegg element: gene;170;mmu:18968 mmu:18969 mmu:18971 mmu:18972 mmu:18973 mmu:18974 mmu:19075 mmu:19076 mmu:59001 mmu:66979 mmu:67967 mmu:69745
- Polr2g: Original kegg element: gene;241;mmu:100043714 mmu:100046796 mmu:20016 mmu:20017 mmu:20018 mmu:20019 mmu:20020 mmu:20021 mmu:20022 mmu:218832 mmu:231329 mmu:245841 mmu:26939 mmu:625405 mmu:64424 mmu:66136 mmu:66420 mmu:66491 mmu:67005 mmu:67065 mmu:67486 mmu:67710 mmu:69241 mmu:69833 mmu:69870 mmu:69920 mmu:70408 mmu:70428 mmu:74414 mmu:78929
- Nt5m: Original kegg element: gene;215;mmu:103850 mmu:107569 mmu:230718 mmu:23959 mmu:50773 mmu:70881 mmu:76952
- Pnp: Original kegg element: gene;190;mmu:18950 mmu:667034
- Nt5c1b: Original kegg element: gene;186;mmu:103850 mmu:107569 mmu:230718 mmu:23959 mmu:50773 mmu:70881 mmu:76952
- Pde3a: Original kegg element: gene;245;mmu:110385 mmu:110855 mmu:18573 mmu:18574 mmu:18575 mmu:18576 mmu:18577 mmu:18578 mmu:18582 mmu:18583 mmu:18584 mmu:18585 mmu:18587 mmu:18588 mmu:207728 mmu:218461 mmu:225600 mmu:238871 mmu:23984 mmu:241489 mmu:242202 mmu:29863 mmu:54611 mmu:78600
- Hprt (Hprt1): Original kegg element: gene;216;mmu:15452
- Polr3e: Original kegg element: gene;241;mmu:100043714 mmu:100046796 mmu:20016 mmu:20017 mmu:20018 mmu:20019 mmu:20020 mmu:20021 mmu:20022 mmu:218832 mmu:231329 mmu:245841 mmu:26939 mmu:625405 mmu:64424 mmu:66136 mmu:66420 mmu:66491 mmu:67005 mmu:67065 mmu:67486 mmu:67710 mmu:69241 mmu:69833 mmu:69870 mmu:69920 mmu:70408 mmu:70428 mmu:74414 mmu:78929
- Entpd2: Original kegg element: gene;172;mmu:12496
- Urah: Original kegg element: gene;229;mmu:76974
- Entpd8: Original kegg element: gene;234;mmu:12495 mmu:215446 mmu:72090
- Pold4: Original kegg element: gene;170;mmu:18968 mmu:18969 mmu:18971 mmu:18972 mmu:18973 mmu:18974 mmu:19075 mmu:19076 mmu:59001 mmu:66979 mmu:67967 mmu:69745
- Itpa: Original kegg element: gene;263;mmu:16434
- [Riboflavin metabolism]: Original kegg element: map;252;path:mmu00740
- Adcy6: Original kegg element: gene;297;mmu:104110 mmu:104111 mmu:11512 mmu:11513 mmu:11514 mmu:11515 mmu:210044 mmu:224129 mmu:271639 mmu:432530
- Pkm2: Original kegg element: gene;310;mmu:18746 mmu:18770
- Adprm: Original kegg element: gene;280;mmu:53893 mmu:66358 mmu:74167 aka 2310004I24Rik
- Pde4d: Original kegg element: gene;245;mmu:110385 mmu:110855 mmu:18573 mmu:18574 mmu:18575 mmu:18576 mmu:18577 mmu:18578 mmu:18582 mmu:18583 mmu:18584 mmu:18585 mmu:18587 mmu:18588 mmu:207728 mmu:218461 mmu:225600 mmu:238871 mmu:23984 mmu:241489 mmu:242202 mmu:29863 mmu:54611 mmu:78600
- Nt5c3: Original kegg element: gene;186;mmu:103850 mmu:107569 mmu:230718 mmu:23959 mmu:50773 mmu:70881 mmu:76952
- Polr1c: Original kegg element: gene;168;mmu:100043714 mmu:100046796 mmu:20016 mmu:20017 mmu:20018 mmu:20019 mmu:20020 mmu:20021 mmu:20022 mmu:218832 mmu:231329 mmu:245841 mmu:26939 mmu:625405 mmu:64424 mmu:66136 mmu:66420 mmu:66491 mmu:67005 mmu:67065 mmu:67486 mmu:67710 mmu:69241 mmu:69833 mmu:69870 mmu:69920 mmu:70408 mmu:70428 mmu:74414 mmu:78929
- Polr2a: Original kegg element: gene;168;mmu:100043714 mmu:100046796 mmu:20016 mmu:20017 mmu:20018 mmu:20019 mmu:20020 mmu:20021 mmu:20022 mmu:218832 mmu:231329 mmu:245841 mmu:26939 mmu:625405 mmu:64424 mmu:66136 mmu:66420 mmu:66491 mmu:67005 mmu:67065 mmu:67486 mmu:67710 mmu:69241 mmu:69833 mmu:69870 mmu:69920 mmu:70408 mmu:70428 mmu:74414 mmu:78929
- Pola2: Original kegg element: gene;170;mmu:18968 mmu:18969 mmu:18971 mmu:18972 mmu:18973 mmu:18974 mmu:19075 mmu:19076 mmu:59001 mmu:66979 mmu:67967 mmu:69745
- Ampd1: Original kegg element: gene;181;mmu:109674 mmu:11717 mmu:229665
- Polr3h: Original kegg element: gene;168;mmu:100043714 mmu:100046796 mmu:20016 mmu:20017 mmu:20018 mmu:20019 mmu:20020 mmu:20021 mmu:20022 mmu:218832 mmu:231329 mmu:245841 mmu:26939 mmu:625405 mmu:64424 mmu:66136 mmu:66420 mmu:66491 mmu:67005 mmu:67065 mmu:67486 mmu:67710 mmu:69241 mmu:69833 mmu:69870 mmu:69920 mmu:70408 mmu:70428 mmu:74414 mmu:78929
- Polr1e: Original kegg element: gene;168;mmu:100043714 mmu:100046796 mmu:20016 mmu:20017 mmu:20018 mmu:20019 mmu:20020 mmu:20021 mmu:20022 mmu:218832 mmu:231329 mmu:245841 mmu:26939 mmu:625405 mmu:64424 mmu:66136 mmu:66420 mmu:66491 mmu:67005 mmu:67065 mmu:67486 mmu:67710 mmu:69241 mmu:69833 mmu:69870 mmu:69920 mmu:70408 mmu:70428 mmu:74414 mmu:78929
- Pde7a: Original kegg element: gene;165;mmu:110385 mmu:18573 mmu:18574 mmu:18575 mmu:18576 mmu:18577 mmu:18578 mmu:18583 mmu:18584 mmu:207728 mmu:218461 mmu:238871 mmu:23984 mmu:241489 mmu:29863 mmu:54611
- Pole2: Original kegg element: gene;244;mmu:18968 mmu:18969 mmu:18971 mmu:18972 mmu:18973 mmu:18974 mmu:19075 mmu:19076 mmu:59001 mmu:66979 mmu:67967 mmu:69745
- Pde1b: Original kegg element: gene;245;mmu:110385 mmu:110855 mmu:18573 mmu:18574 mmu:18575 mmu:18576 mmu:18577 mmu:18578 mmu:18582 mmu:18583 mmu:18584 mmu:18585 mmu:18587 mmu:18588 mmu:207728 mmu:218461 mmu:225600 mmu:238871 mmu:23984 mmu:241489 mmu:242202 mmu:29863 mmu:54611 mmu:78600
- Nudt2: Original kegg element: gene;271;mmu:66401
- Entpd3: Original kegg element: gene;234;mmu:12495 mmu:215446 mmu:72090
- Prps1: Original kegg element: gene;153;mmu:110639 mmu:19139 mmu:328099 mmu:75456
- Pnpt1: Original kegg element: gene;164;mmu:71701
- Pnp: Original kegg element: gene;208;mmu:18950 mmu:667034
- Adcy8: Original kegg element: gene;166;mmu:104110 mmu:104111 mmu:11512 mmu:11513 mmu:11514 mmu:11515 mmu:210044 mmu:224129 mmu:271639 mmu:432530
- Polr1c: Original kegg element: gene;241;mmu:100043714 mmu:100046796 mmu:20016 mmu:20017 mmu:20018 mmu:20019 mmu:20020 mmu:20021 mmu:20022 mmu:218832 mmu:231329 mmu:245841 mmu:26939 mmu:625405 mmu:64424 mmu:66136 mmu:66420 mmu:66491 mmu:67005 mmu:67065 mmu:67486 mmu:67710 mmu:69241 mmu:69833 mmu:69870 mmu:69920 mmu:70408 mmu:70428 mmu:74414 mmu:78929
- Pnp2: Original kegg element: gene;208;mmu:18950 mmu:667034
- Nme6: Original kegg element: gene;175;mmu:171567 mmu:18102 mmu:18103 mmu:54369 mmu:56520 mmu:75533 mmu:79059
- Ak5: Original kegg element: gene;178;mmu:11636 mmu:11637 mmu:11639 mmu:229949 mmu:78801
- Pnp2: Original kegg element: gene;188;mmu:18950 mmu:667034
- Nt5c1a: Original kegg element: gene;239;mmu:103850 mmu:107569 mmu:230718 mmu:23959 mmu:50773 mmu:70881 mmu:76952
- Nt5c1b: Original kegg element: gene;210;mmu:103850 mmu:107569 mmu:230718 mmu:23959 mmu:50773 mmu:70881 mmu:76952
- Polr2b: Original kegg element: gene;168;mmu:100043714 mmu:100046796 mmu:20016 mmu:20017 mmu:20018 mmu:20019 mmu:20020 mmu:20021 mmu:20022 mmu:218832 mmu:231329 mmu:245841 mmu:26939 mmu:625405 mmu:64424 mmu:66136 mmu:66420 mmu:66491 mmu:67005 mmu:67065 mmu:67486 mmu:67710 mmu:69241 mmu:69833 mmu:69870 mmu:69920 mmu:70408 mmu:70428 mmu:74414 mmu:78929
- Pole: Original kegg element: gene;170;mmu:18968 mmu:18969 mmu:18971 mmu:18972 mmu:18973 mmu:18974 mmu:19075 mmu:19076 mmu:59001 mmu:66979 mmu:67967 mmu:69745
- Pde11a: Original kegg element: gene;245;mmu:110385 mmu:110855 mmu:18573 mmu:18574 mmu:18575 mmu:18576 mmu:18577 mmu:18578 mmu:18582 mmu:18583 mmu:18584 mmu:18585 mmu:18587 mmu:18588 mmu:207728 mmu:218461 mmu:225600 mmu:238871 mmu:23984 mmu:241489 mmu:242202 mmu:29863 mmu:54611 mmu:78600
- Nt5c3: Original kegg element: gene;192;mmu:103850 mmu:107569 mmu:230718 mmu:23959 mmu:50773 mmu:70881 mmu:76952
- Atic: Original kegg element: gene;415;mmu:108147
- Polr2d: Original kegg element: gene;241;mmu:100043714 mmu:100046796 mmu:20016 mmu:20017 mmu:20018 mmu:20019 mmu:20020 mmu:20021 mmu:20022 mmu:218832 mmu:231329 mmu:245841 mmu:26939 mmu:625405 mmu:64424 mmu:66136 mmu:66420 mmu:66491 mmu:67005 mmu:67065 mmu:67486 mmu:67710 mmu:69241 mmu:69833 mmu:69870 mmu:69920 mmu:70408 mmu:70428 mmu:74414 mmu:78929
- Itpa: Original kegg element: gene;274;mmu:16434
- Pde8a: Original kegg element: gene;245;mmu:110385 mmu:110855 mmu:18573 mmu:18574 mmu:18575 mmu:18576 mmu:18577 mmu:18578 mmu:18582 mmu:18583 mmu:18584 mmu:18585 mmu:18587 mmu:18588 mmu:207728 mmu:218461 mmu:225600 mmu:238871 mmu:23984 mmu:241489 mmu:242202 mmu:29863 mmu:54611 mmu:78600
- Gm10774: Original kegg element: gene;241;mmu:100043714 mmu:100046796 mmu:20016 mmu:20017 mmu:20018 mmu:20019 mmu:20020 mmu:20021 mmu:20022 mmu:218832 mmu:231329 mmu:245841 mmu:26939 mmu:625405 mmu:64424 mmu:66136 mmu:66420 mmu:66491 mmu:67005 mmu:67065 mmu:67486 mmu:67710 mmu:69241 mmu:69833 mmu:69870 mmu:69920 mmu:70408 mmu:70428 mmu:74414 mmu:78929
- Gda: Original kegg element: gene;219;mmu:14544
- DNA-directed RNA polymerases I (Gm14567): Original kegg element: gene;168;mmu:100043714 mmu:100046796 mmu:20016 mmu:20017 mmu:20018 mmu:20019 mmu:20020 mmu:20021 mmu:20022 mmu:218832 mmu:231329 mmu:245841 mmu:26939 mmu:625405 mmu:64424 mmu:66136 mmu:66420 mmu:66491 mmu:67005 mmu:67065 mmu:67486 mmu:67710 mmu:69241 mmu:69833 mmu:69870 mmu:69920 mmu:70408 mmu:70428 mmu:74414 mmu:78929
- Adss (Adss2): Original kegg element: gene;180;mmu:11565 mmu:11566
- Pde6g: Original kegg element: gene;245;mmu:110385 mmu:110855 mmu:18573 mmu:18574 mmu:18575 mmu:18576 mmu:18577 mmu:18578 mmu:18582 mmu:18583 mmu:18584 mmu:18585 mmu:18587 mmu:18588 mmu:207728 mmu:218461 mmu:225600 mmu:238871 mmu:23984 mmu:241489 mmu:242202 mmu:29863 mmu:54611 mmu:78600
- [Thiamine metabolism]: Original kegg element: map;150;path:mmu00730
- Nme7: Original kegg element: gene;293;mmu:171567 mmu:18102 mmu:18103 mmu:54369 mmu:56520 mmu:75533 mmu:79059
- Gmpr2: Original kegg element: gene;200;mmu:105446 mmu:66355
- Gucy1b2: Original kegg element: gene;243;mmu:14917 mmu:14918 mmu:14919 mmu:18160 mmu:230103 mmu:234889 mmu:239134 mmu:245650 mmu:54195 mmu:60596
- Nme6: Original kegg element: gene;174;mmu:171567 mmu:18102 mmu:18103 mmu:54369 mmu:56520 mmu:75533 mmu:79059
- Pde8b: Original kegg element: gene;165;mmu:110385 mmu:18573 mmu:18574 mmu:18575 mmu:18576 mmu:18577 mmu:18578 mmu:18583 mmu:18584 mmu:207728 mmu:218461 mmu:238871 mmu:23984 mmu:241489 mmu:29863 mmu:54611
- Znrd1 (Polr1h): Original kegg element: gene;168;mmu:100043714 mmu:100046796 mmu:20016 mmu:20017 mmu:20018 mmu:20019 mmu:20020 mmu:20021 mmu:20022 mmu:218832 mmu:231329 mmu:245841 mmu:26939 mmu:625405 mmu:64424 mmu:66136 mmu:66420 mmu:66491 mmu:67005 mmu:67065 mmu:67486 mmu:67710 mmu:69241 mmu:69833 mmu:69870 mmu:69920 mmu:70408 mmu:70428 mmu:74414 mmu:78929
- Nme2: Original kegg element: gene;293;mmu:171567 mmu:18102 mmu:18103 mmu:54369 mmu:56520 mmu:75533 mmu:79059
- Gucy1b3 (Gucy1b1): Original kegg element: gene;243;mmu:14917 mmu:14918 mmu:14919 mmu:18160 mmu:230103 mmu:234889 mmu:239134 mmu:245650 mmu:54195 mmu:60596
- Nme4: Original kegg element: gene;198;mmu:171567 mmu:18102 mmu:18103 mmu:54369 mmu:56520 mmu:75533 mmu:79059
- Pde7a: Original kegg element: gene;245;mmu:110385 mmu:110855 mmu:18573 mmu:18574 mmu:18575 mmu:18576 mmu:18577 mmu:18578 mmu:18582 mmu:18583 mmu:18584 mmu:18585 mmu:18587 mmu:18588 mmu:207728 mmu:218461 mmu:225600 mmu:238871 mmu:23984 mmu:241489 mmu:242202 mmu:29863 mmu:54611 mmu:78600
- Prune (Prune1): Original kegg element: gene;231;mmu:229589
- Pnp2: Original kegg element: gene;218;mmu:18950 mmu:667034
- Gucy1a2: Original kegg element: gene;243;mmu:14917 mmu:14918 mmu:14919 mmu:18160 mmu:230103 mmu:234889 mmu:239134 mmu:245650 mmu:54195 mmu:60596
- Pde1c: Original kegg element: gene;245;mmu:110385 mmu:110855 mmu:18573 mmu:18574 mmu:18575 mmu:18576 mmu:18577 mmu:18578 mmu:18582 mmu:18583 mmu:18584 mmu:18585 mmu:18587 mmu:18588 mmu:207728 mmu:218461 mmu:225600 mmu:238871 mmu:23984 mmu:241489 mmu:242202 mmu:29863 mmu:54611 mmu:78600
- Gucy2f: Original kegg element: gene;243;mmu:14917 mmu:14918 mmu:14919 mmu:18160 mmu:230103 mmu:234889 mmu:239134 mmu:245650 mmu:54195 mmu:60596
- Rrm1: Original kegg element: gene;176;mmu:20133 mmu:20135 mmu:382985
- Aprt: Original kegg element: gene;300;mmu:11821
- Polr1d: Original kegg element: gene;241;mmu:100043714 mmu:100046796 mmu:20016 mmu:20017 mmu:20018 mmu:20019 mmu:20020 mmu:20021 mmu:20022 mmu:218832 mmu:231329 mmu:245841 mmu:26939 mmu:625405 mmu:64424 mmu:66136 mmu:66420 mmu:66491 mmu:67005 mmu:67065 mmu:67486 mmu:67710 mmu:69241 mmu:69833 mmu:69870 mmu:69920 mmu:70408 mmu:70428 mmu:74414 mmu:78929
- Nudt2: Original kegg element: gene;275;mmu:66401
- Entpd4: Original kegg element: gene;303;mmu:12497 mmu:12499 mmu:67464 mmu:76025
- Nme4: Original kegg element: gene;175;mmu:171567 mmu:18102 mmu:18103 mmu:54369 mmu:56520 mmu:75533 mmu:79059
- Allc: Original kegg element: gene;221;mmu:94041
- Nme2: Original kegg element: gene;175;mmu:171567 mmu:18102 mmu:18103 mmu:54369 mmu:56520 mmu:75533 mmu:79059
- Entpd8: Original kegg element: gene;199;mmu:12495 mmu:215446 mmu:72090
- Pde8a: Original kegg element: gene;165;mmu:110385 mmu:18573 mmu:18574 mmu:18575 mmu:18576 mmu:18577 mmu:18578 mmu:18583 mmu:18584 mmu:207728 mmu:218461 mmu:238871 mmu:23984 mmu:241489 mmu:29863 mmu:54611